mucin core 1 and core 2 O-glycosylation

Source: MetaCyc pathway diagram

Identifier: PWY-7433

Processes:
1. UDP-N-acetyl-α-D-galactosamine + a [glycoprotein]-(L-serine/L-threonine) => an N-acetyl-α-D-galactosalaminyl-[glycoprotein] + H+ + UDP
   catalysed by: polypeptide N-acetylgalactosaminyltransferase 1 [membrane]
2. UDP-α-D-galactose + an N-acetyl-α-D-galactosalaminyl-[glycoprotein] => core 1 + UDP + H+
   catalysed by: [glycoprotein]-N-acetylgalactosamine 3-β-galactosyltransferase 1 [membrane]; WbiP
3. UDP-N-acetyl-α-D-glucosamine + core 1 => H+ + UDP + core 2
   catalysed by: C2GNT [membrane]; β-1,3-galactosyl-O-glycosyl-glycoprotein β-1,6-N-acetylglucosaminyltransferase 3 [membrane]
4. UDP-N-acetyl-α-D-glucosamine + core 2 => N-acetyl-β-D-glucosaminyl-(1→3)-β-D-galactosyl-(1→3)-[N-acetyl-β-D-glucosaminyl-(1→6)]-N-acetyl-α-D-galactosaminyl-[glycoprotein] + H+ + UDP
   catalysed by: BGnT-3 [plasma membrane]
5. core 1 + CMP-N-acetyl-β-neuraminate => H+ + an N-acetyl-α-neuraminyl-(2→3)-β-D-galactosyl-(1→3)-N-acetyl-α-D-galactosaminyl-[glycoprotein] + CMP
   catalysed by: SIAT4B [membrane]; SIATFL [membrane]
